D-tagatose 6-phosphate degradation in Streptococcus pneumoniae (strain JJA)

Class: Carbohydrate metabolism

Sub-pathway: D-glyceraldehyde 3-phosphate and glycerone phosphate from D-tagatose 6-phosphate
Step 1 of 2: Tagatose-6-phosphate kinase, gene lacC (SPJ_1107), UniProt C1CEF2, EC 2.7.1.144
  D-tagatofuranose 6-phosphate + ATP = D-tagatofuranose 1,6-bisphosphate + ADP + H(+) [RHEA:12420]
  Evidence for the pathway: by sequence model
